(-)-DCA (cpd34480) in ModelSEED biochemistry

formula C20H22O6, charge 0, mass 358.39; SMILES COc1cc([C@@H]2Oc3c(OC)cc(/C=C/CO)cc3[C@H]2CO)ccc1O; InChIKey KUSXBOZNRPQEON-GWKPYITFSA-N

Synonyms: (-)-(2R,3S)-dehydrodiconiferyl alcohol; (-)-dehydrodiconiferyl alcohol; (2R)-5-[(E)-3-Hydroxy-1-propenyl]-2,3-dihydro-2beta-(4-hydroxy-3-methoxyphenyl)-7-methoxybenzofuran-3alpha-methanol; (2R,3S)-dehydrodiconiferyl alcohol; (7R,8S)-dehydrodiconiferyl alcohol; 4-{(2R,3S)-3-(hydroxymethyl)-5-[(1E)-3-hydroxyprop-1-en-1-yl]-7-methoxy-2,3-dihydro-1-benzofuran-2-yl}-2-methoxyphenol; 7-Methoxy-5-[(E)-3-hydroxy-1-propenyl]-2beta-(3-methoxy-4-hydroxyphenyl)-2,3-dihydrobenzofuran-3alpha-methanol

MetaCyc CPD-17075; ChEBI 70467

Consumed in:
- NAD + (-)-DCA <=> NADH + H+ + (-)-DCA-L (rxn44113)
- NADPH + H+ + (-)-DCA <=> NADP + (S)-isodihydrodehydrodiconiferyl alcohol (rxn54662)